Curated chemical-gene interactions, Comparative Toxicogenomics Database
Organism: Oryctolagus cuniculus

The compound analog results in decreased activity of protein:
- ACE (PMID 21782455)

Compound: 1-methylimidazole (MeSH C018100)
